Reaction: 4-Hydroxydihydrocinnamaldehyde (MNXM10199) + dopamine (MNXM205) = (S)-Autumnaline (MNXM13767)
Not balanced or not checked.
Compounds:
- 4-Hydroxydihydrocinnamaldehyde (MNXM10199; chebi:80671), C9H10O2, charge 0, SMILES O=CCCC1=CC=C(O)C=C1
- dopamine (MNXM205; chebi:59905), C8H12NO2, charge 1, SMILES [NH3+]CCC1=CC=C(O)C(O)=C1
- (S)-Autumnaline (MNXM13767; chebi:80672), C21H27NO5, charge 0, SMILES COC1=C(O)C=C2C(=C1)CCN(C)[C@H]2CCC1=CC(OC)=C(OC)C(O)=C1

The same reaction in each source database:
- KEGG: Dopamine + 4-Hydroxydihydrocinnamaldehyde <=> (S)-Autumnaline
- ModelSEED: Dopamine + 4-hydroxydihydrocinnamaldehyde = (S)-Autumnaline

Names: R08447

Source identifiers: KEGG R08447, ModelSEED rxn12093
MetaNetX MNXR111992
